Automatic matches of the figure's words to Homo sapiens gene names (unchecked): SMAD2, SMAD3, RHO, PTEN, SMAD4, MYC

Caption: Exposure of cells to active TGF-β leads to assembly of the tetrameric receptor complex, composed of two type I and two type II TGF-β receptor subunits (TGFBRI and TGFBRII). TGFBRII then phosphorylates TGFBRI, enabling it to activate downstream signaling pathways. In the canonical signaling pathway (left), TGFBRI phosphorylates receptor SMADs (SMAD2/3), which can then associate with SMAD4 and become translocated to the nucleus. The SMAD signaling complex can inhibit cell proliferation by inhibiting expression of MYC and increasing expression of p21CIP1 and p15INK4b. In the noncanonical signaling pathway (right), the activated TGF-β receptor complex regulates SMAD-independent pathways, including activation of Rho family members, and can stimulate cellular proliferation through activation of MAPK and PI3K/Akt. In triple negative breast cancer cell lines, expression of TMEPAI blocks canonical signaling through sequestration of SMAD4 and potentiates the noncanonical activation of PI3K/Akt by downregulating the PI3K inhibitor PTEN.
Paper: Cutting the brakes and flooring the gas: how TMEPAI turns TGF-β into a tumor promoter. Magdalena A. Cichon, et al. Genes Cancer. 2014 Sep;5(9-10):303-305. PMC4209605, F1
Pathway figure: Cutting the brakes and flooring the gas: how TMEPAI turns TGFB into a tumor promoter
